Candidate Mus musculus genes, from OCR of the figure and alias matching: Rhoa, ras, Pdk4

Caption: During detachment, the ligand–integrin interaction between cells and ECM is disrupted and the cells lose the growth stimuli from ECM. However, the integrin can be also stimulated by mechanical force and cytoskeleton reorganization that actin filaments recruit integrin adaptor proteins, such as talin, kindlin, paxillin, and p130CAS to integrin, hence inducing integrin clustering and activation. The activated integrin induces FAK/SFK activation and its downstream signaling proteins. There is also crosstalk between FAK/SFK and growth receptor signaling, such as EGFR, PDGFR, VEGFR, and IGFR signaling pathway. In cooperation with growth receptor signaling, integrin/FAK/SFKs induces Paxillin/p130CAS/JNK, Ras/ERK, PI3K/AKT, YAP/TAZ, and RhoA/ROCK signaling activation, and hence regulate mechanical transduction, cytoskeleton reorganization, and metabolism. Noteworthy, there is also crosstalk between these downstream signaling pathways. Eventually, activated integrin signaling and its downstream signaling inhibits various forms of cell death, including anoikis, autophagy, cell cycle arrest and entosis.
Paper: Comprehensive understanding of anchorage-independent survival and its implication in cancer metastasis. Zhong Deng, et al. Cell Death Dis. 2021 Jul;12(7):629. PMC8213763, F2
Pathway figure: Molecular pathways sustaining anchorage-independent survival
